Pathway: polypeptide chain elongation
Organism: Haemophilus influenzae (strain PittEE)

Class: Protein biosynthesis

Member: Elongation factor P, gene efp (CGSHiEE_01390), UniProt A5UAF9
  Location: Cytoplasm
  Function: Involved in peptide bond synthesis. Alleviates ribosome stalling that occurs when 3 or more consecutive Pro residues or the sequence PPG is present in a protein, possibly by augmenting the peptidyl transferase activity of the ribosome. Modification of Lys-34 is required for alleviation.
  Evidence for the pathway: by sequence model
